SEED subsystem: Resistance to fluoroquinolones

-----------------Notes of MattC. -----------------------

Fluoroquinolone resistance mutations in the parC, parE, and gyrA genes of clinical isolates of viridans group streptococci. Gonzalez I, Georgiou M, Alcaide F, Balas D, Linares J, de la Campa AG.
Unidad de Genetica Bacteriana (Consejo Superior de Investigaciones Cientificas), Centro Nacional de Biologia Fundamental, Instituto de Salud Carlos III, 28220 Majadahonda, Madrid, Spain.

1 = Listeria
2 = Haemophilus influenzae
3 = E. Coli
-1 = no SS connecgtion
9 = all other organims

New Articles to include in the future: if you have more feel free to post them on the forum and i will eventually get around to looking at them.
Relationship between Mutations in the gyrA Gene and Quinolone Resistance in Clinical Isolates of Corynebacterium striatum and Corynebacterium amycolatum.

"Sierra JM, Martinez-Martinez L, Vazquez F, Giralt E, Vila J.


PMID: 15855486



Mechanisms of fluoroquinolone resistance.

Hooper DC.

Division of Infectious Diseases, Massachusetts General Hospital, Harvard Medical School, Boston, MA, USA


PMID: 11504468

Literature:
Relationship between mutations in the gyrA gene and quinolone resistance in clinical isolates of Corynebacterium striatum and Corynebacterium amycolatum. Sierra JM Antimicrobial agents and chemotherapy 2005 May, PMID 15855486